Organism: Homo sapiens

## Subunits
Gelsolin (GSN, UniProt P06396). Calcium-regulated, actin-modulating protein that binds to the plus (or barbed) ends of actin monomers or filaments, preventing monomer exchange (end-blocking or capping). It can promote the assembly of monomers into filaments (nucleation) as well as sever filaments already formed
Protein prune homolog (PRUNE, UniProt Q86TP1), EC 3.6.1.1. Phosphodiesterase (PDE) that has higher activity toward cAMP than cGMP, as substrate. Plays a role in cell proliferation, is able to induce cell motility and acts as a negative regulator of NME1.

Enzyme or complex: Prune-Gelsolin complex